ZM-241385
Type: synthetic organic

Targets:
- A1 receptor [ADORA1] (antagonist; pKi 6.1-6.6; human; PMID 9933143, 16518376)
- A2A receptor [ADORA2A] (antagonist, selective; pKi 8.8-9.1; human; PMID 9933143)
- A2B receptor [ADORA2B] (antagonist; pKi 6.8-8.2; human; PMID 10496952, 11266650, 11093773, 15194002)
- A3 receptor [ADORA3] (antagonist, selective; pKi 6.1; human; PMID 16518376)